Ortholog: polo-like kinase 2
KEGG ortholog K08861
Symbol: PLK2
EC: 2.7.11.21

Pathways:
  FoxO signaling pathway (map04068)

Functional classification:
  KEGG Orthology (KO) > Brite Hierarchies > Protein families: metabolism > Protein kinases
  KEGG Orthology (KO) > Brite Hierarchies > Protein families: genetic information processing > Chromosome and associated proteins
  Enzymes > 2. Transferases > 2.7  Transferring phosphorus-containing groups > 2.7.11  Protein-serine/threonine kinases > 2.7.11.21  polo kinase
  Protein kinases > Serine/threonine kinases: Other > PLK family [OT]
  Chromosome and associated proteins > Eukaryotic type > Centrosome formation proteins > Kinases and associated factors
  Chromosome and associated proteins > Eukaryotic type > Centrosome formation proteins > Centrosome duplication proteins > Regulators of centriole replication
  Chromosome and associated proteins > Eukaryotic type > Sister chromatid separation proteins > Polo kinases

Genes in model organisms:
  Homo sapiens (human): PLK2
  Mus musculus (house mouse): Plk2
  Rattus norvegicus (rat): Plk2
  Danio rerio (zebrafish): plk2a, plk2b

References:
  McMillin DW et al. Microenvironmental influence on pre-clinical activity of polo-like kinase inhibition in multiple myeloma: implications for clinical translation. PLoS One 6:e20226 (2011) doi:10.1371/journal.pone.0020226
  Cizmecioglu O et al. Plk2 regulated centriole duplication is dependent on its localization to the centrioles and a functional polo-box domain. Cell Cycle 7:3548-55 (2008) doi:10.4161/cc.7.22.7071
